A lipid-related gene of Rattus norvegicus (LIPID MAPS Proteome Database).

Function: Receptor for steroids
Similarity: Belongs to the cytochrome b5 family. MAPR subfamily
Similarity: Contains 1 cytochrome b5 heme-binding domain
Subcellular Location: Membrane ; Single-pass membrane protein .
GO function: heme binding (IEA); steroid binding (IEA)
GO component: integral component of membrane (IEA)
Domains: Cytochrome b5-like heme/steroid binding domain

The entry described above is Pgrmc2, progesterone receptor membrane component 2 (Rattus norvegicus).